MNXR144883: cytochrome oxidase bo3 (ubiquinol-8: 2.5 protons)

Reaction: 5 PMF [side 1] + 2 ubiquinol-8 [side 1] + O2 [side 1] = 5 PMF [side 2] + 2 ubiquinone-2 [side 1] + 2 H2O [side 1]
Not balanced or not checked. Transport between compartments.

The same reaction in each source database:
- ModelSEED rxn13821 (cytochrome oxidase bo3 (ubiquinol-8: 2.5 protons); CYTBO3): 0.5 O2 [inside] + 2.5 H+ [inside] + Ubiquinol-8 [inside] = H2O [inside] + 2.5 H+ [outside] + Q [inside]
